Nedd4l: innate immunity interactions
Curated in InnateDB. Organism: Mus musculus.

Ndfip1 interacts with Nedd4l (physical association). anti tag coimmunoprecipitation, kidney cell line, PMID 18819914; affinity chromatography technology, PMID 24275527
Zfp322a interacts with Nedd4l (physical association; Nedd4l dna). chromatin immunoprecipitation array, embryonic stem cell line, PMID 24550733